Candidate Homo sapiens genes, from OCR of the figure and alias matching: OFCC1, KAT7

Caption: The DIMBOA biosynthetic pathway and cellular compartment localizations. Adapted from [,,].
Paper: Phylogenomics of the benzoxazinoid biosynthetic pathway of Poaceae: gene duplications and origin of the Bx cluster. Leslie Dutartre, et al. BMC Evol Biol. 2012;12:64-64. PMC3449204, F1
Pathway figure: The DIMBOA biosynthetic pathway and cellular compartment localizations
